Left side:
- scyllo-inositol (outside): CHEBI:10642; formula C6H12O6, charge 0; SMILES O[C@H]1[C@H](O)[C@@H](O)[C@H](O)[C@@H](O)[C@@H]1O
- 2 x Na(+) [sodium(1+)] (outside): CHEBI:29101; formula Na, charge 1; SMILES [Na+]
Right side:
- scyllo-inositol (inside): CHEBI:10642; formula C6H12O6, charge 0; SMILES O[C@H]1[C@H](O)[C@@H](O)[C@H](O)[C@@H](O)[C@@H]1O
- 2 x Na(+) [sodium(1+)] (inside): CHEBI:29101; formula Na, charge 1; SMILES [Na+]
Reaction SMILES (left to right): O[C@H]1[C@H](O)[C@@H](O)[C@H](O)[C@@H](O)[C@@H]1O.[Na+].[Na+]>>O[C@H]1[C@H](O)[C@@H](O)[C@H](O)[C@@H](O)[C@@H]1O.[Na+].[Na+]
Status: approved, transport across a membrane, chemically balanced.

Enzymes curated in Swiss-Prot (3 proteins, 3 organisms):
- Canis lupus familiaris (Dog) (Canis familiaris): SLC5A3, Sodium/myo-inositol cotransporter (P31637; experimental; PMID:7537337)
- Homo sapiens (Human): SLC5A3, Sodium/myo-inositol cotransporter (P53794; by similarity)
- Mus musculus (Mouse): Slc5a3, Sodium/myo-inositol cotransporter (Q9JKZ2; by similarity)

Literature: PMID:7537337

These participants make up RHEA:72991: scyllo-inositol(out) + 2 Na(+)(out) = scyllo-inositol(in) + 2 Na(+)(in)
